MNXR195861: reaction in the MetaNetX namespace

Reaction: NADH (MNXM10) + 2-oxocyclohexane-1-carbonyl-CoA (MNXM1371924) + H(+) (MNXM1) = 2-hydroxycyclohexane-1-carbonyl-CoA (MNXM738006) + NAD(+) (MNXM8)
Mass and charge balanced.
Compounds:
- NADH (MNXM10; chebi:57945), C21H27N7O14P2, charge -2, SMILES NC(=O)C1=CN([C@@H]2O[C@H](COP(=O)([O-])OP(=O)([O-])OC[C@H]3O[C@@H](N4C=NC5=C4N=CN=C5N)[C@H](O)[C@@H]3O)[C@@H](O)[C@H]2O)C=CC1
- 2-oxocyclohexane-1-carbonyl-CoA (MNXM1371924; chebi:27664), C28H44N7O18P3S, charge 0, SMILES CC(C)(COP(=O)(O)OP(=O)(O)OC[C@H]1O[C@@H](N2C=NC3=C2N=CN=C3N)[C@H](O)[C@@H]1OP(=O)(O)O)[C@@H](O)C(=O)NCCC(=O)NCCSC(=O)C1CCCCC1=O
- H(+) (MNXM1; mnx:PROTON), H, charge 1, SMILES [H+]
- 2-hydroxycyclohexane-1-carbonyl-CoA (MNXM738006; chebi:28169), C28H46N7O18P3S, charge 0, SMILES CC(C)(COP(=O)(O)OP(=O)(O)OC[C@H]1O[C@@H](N2C=NC3=C2N=CN=C3N)[C@H](O)[C@@H]1OP(=O)(O)O)[C@@H](O)C(=O)NCCC(=O)NCCSC(=O)C1CCCCC1O
- NAD(+) (MNXM8; chebi:57540), C21H26N7O14P2, charge -1, SMILES NC(=O)C1=CC=C[N+]([C@@H]2O[C@H](COP(=O)([O-])OP(=O)([O-])OC[C@H]3O[C@@H](N4C=NC5=C4N=CN=C5N)[C@H](O)[C@@H]3O)[C@@H](O)[C@H]2O)=C1
EC numbers: 1.1.1.-

The same reaction in each source database:
- KEGG R05582: 2-Hydroxycyclohexane-1-carbonyl-CoA + NAD+ <=> 2-Oxocyclohexane-1-carbonyl-CoA + NADH + H+
- MetaCyc R267-RXN: 2-hydroxy-cyclohexane-1-carbonyl-CoA + NAD+ => H+ + 2-ketocyclohexane-1-carbonyl-CoA + NADH
